Reaction: Bacillithiol (MNXM1092621) + H2O (WATER) = (S)-malyl alpha-D-glucosaminide (MNXM1092994) + L-cysteine (MNXM738068)
Not balanced or not checked.

The same reaction in each source database:
- BiGG: H2O H2O + Bacillithiol = L-Cysteine + Glucosamine malate

Names: Bacillithiol synthase

Source identifiers: BiGG BS
MetaNetX MNXR154918
